(Z)-2-methylureidoacrylate peracid amidohydrolase
KEGG reaction R09950

[Equation]
(Z)-2-Methylureidoacrylate peracid + H2O <=> (Z)-2-Methylperoxyaminoacrylate + CO2 + Ammonia

[Compounds]
* H2O (C00001, H2O)
* CO2 (C00011, CO2)
* Ammonia (C00014, NH3)
* (Z)-2-Methylureidoacrylate peracid (C20232, C5H8N2O4)
* (Z)-2-Methylperoxyaminoacrylate (C20250, C4H7NO3)

[Substrate-product pairs]
* (Z)-2-Methylureidoacrylate peracid / (Z)-2-Methylperoxyaminoacrylate (RC02737)

[Enzymes]
* ureidoacrylate amidohydrolase (EC 3.5.1.110)

[Comment]
* two-step reaction (see R09949+R07316)

[Cross-references]
* RHEA: 42623
